PKP2 (SGD:S000003027)
Organism: Saccharomyces cerevisiae S288C
Type: Gene Ontology causal activity model

Annotated activities:
- PKP2 acts in regulation of mitophagy [mutant phenotype: PMID 31548421]
- PKP2 has protein kinase activity [direct assay: PMID 17918780]
- PKP2 has pyruvate dehydrogenase (acetyl-transferring) kinase activity [mutant phenotype: PMID 18180296]
Other statements:
- PKP2 (located in mitochondrion) [direct assay: PMID 17918780]